NPC1, Niemann-Pick disease, type C1 (Macaca mulatta)

Lipid-related gene in the LIPID MAPS Proteome Database (LMP014418). Gene ID 700835.

Alternate names: Niemann-Pick disease, type C1;
Map Location: chromosome:18